DUSP5P1 (Homo sapiens): relations recorded in Comparative Toxicogenomics Database
Pathway Commons computed the links between genes from records about chemicals. Many just mean that two genes share a chemical or a treatment in the cited papers.

DUSP5P1 has its expression controlled by NOG [PMID 27188386].
DUSP5P1 is affected by N-methyl-4-phenylpyridinium [PMID 24810058]; aflatoxin B1 [PMID 27153756]; all-trans-retinoic acid [PMID 23724009]; crocidolite asbestos [PMID 29523930]; dorsomorphin [PMID 27188386]; entinostat [PMID 27188386]; folic acid [PMID 21867686]; potassium chromate [PMID 22714537]; rotenone [PMID 29955902]; sulforaphane [PMID 26833863]; trichostatin A [PMID 27188386]; valproic acid [PMID 23179753, 24383497, 26272509, 27188386, 28001369]; vorinostat [PMID 27188386].